Causal activity model. Organism: Homo sapiens, Shigella flexneri.

1. calmodulin binding, enabled by ospC3 [direct assay: PMID 36624349]
   input: CALM1 [PMID 36624349]
   occurs in: host cell cytoplasm [PMID 34409271]
   part of: symbiont-mediated perturbation of host programmed cell death [PMID 36624349]
   directly positively regulates (+) step 2 (ospC3 ADP-riboxanase-[protein] activity) [direct assay: PMID 36624349]
2. ADP-riboxanase-[protein] activity, enabled by ospC3 [direct assay: PMID 34671164]
   input: CASP4 [PMID 34671164]
   occurs in: host cell cytoplasm [PMID 34409271]
   part of: symbiont-mediated suppression of host programmed cell death [PMID 34671164]
   directly negatively regulates (-) step 3 (CASP4 cysteine-type endopeptidase activity) [direct assay: PMID 34671164]
3. cysteine-type endopeptidase activity, enabled by CASP4 [direct assay: PMID 34671164]
   input: CASP4 [PMID 34671164]
   part of: protein autoprocessing (part of protein maturation (part of non-canonical inflammasome complex assembly)) [PMID 34671164]
   directly positively regulates (+) step 4 (CASP4 cysteine-type endopeptidase activity) [direct assay: PMID 34671164]
4. cysteine-type endopeptidase activity, enabled by CASP4 [direct assay: PMID 26375003]
   input: GSDMD [PMID 26375003]
   part of: protein maturation (part of non-canonical inflammasome complex assembly) [PMID 26375003]
   directly positively regulates (+) step 5 (GSDMD phosphatidylinositol-4,5-bisphosphate binding) [direct assay: PMID 26375003]
5. phosphatidylinositol-4,5-bisphosphate binding, enabled by GSDMD [direct assay: PMID 27281216]
   occurs in: plasma membrane [PMID 32109412]
   part of: pyroptotic inflammatory response [PMID 32109412]
   directly positively regulates (+) step 6 (GSDMD wide pore channel activity) [direct assay: PMID 27281216]
6. wide pore channel activity, enabled by GSDMD [direct assay: PMID 33883744]
   occurs in: plasma membrane [PMID 33883744]
   part of: pyroptotic inflammatory response [PMID 33883744]

Gene products: CALM1, CASP4, GSDMD, ospC3

Model: Arginine ADP-riboxanation of CASP4 by S.flexneri OspC3 that blocks CASP4 activity and pyroptosis (Human)